A KEGG ortholog group

Functional classification:
  KEGG Orthology (KO) > Not Included in Pathway or Brite > Unclassified: signaling and cellular processes > Signaling proteins

The ortholog described above: phosphate starvation-inducible protein PhoH and related proteins
KEGG ortholog K06217
Symbol: phoH, phoL

Genes in model organisms:
  Escherichia coli K-12 MG1655: ybeZ, phoH
  Bacillus subtilis subsp. subtilis 168: phoH
  Mycobacterium tuberculosis H37Rv: phoH1
  Pseudomonas aeruginosa PAO1: PA3981
  Synechocystis sp. PCC 6803: phoH

Cross-references:
  COG: COG1702

References:
  Kim SK et al. Molecular analysis of the phoH gene, belonging to the phosphate regulon in Escherichia coli. J Bacteriol 175:1316-24 (1993) PMID:8444794
